nitrite reductase precursor cytochrome oxidase; cytochrome cd1 (nirS, PA0519)

Organism: Pseudomonas aeruginosa PAO1
Location: Periplasmic
Specific function: electron carrier activity, heme binding, protein binding, nitrite reductase (NO-forming) activity

Reactions:
Ammonium + NAD-P-OR-NOP + Water => Nitrite + NADH-P-OR-NOP + Hydrogen ion

Gene Ontology:
Function: electron carrier activity; heme binding; protein binding; nitrite reductase (NO-forming) activity